Pathway figure: General NLRP3 and AIM2 inflammasome activation
Paper: Kinases: a remote control in inflammasome activity. Alexander Czachor, et al. J Cell Commun Signal. 2015 Sep;9(3):285-287. PMC4580689, F1
Text mining of the figure suggests these Homo sapiens genes: IL1B, MAPK9, PYCARD, IL18, MAPK8, SYK, MAPK10

Caption: General NLRP3 and AIM2 inflammasome activation. Following a stimulus to the macrophage cell, the inflammasome complex transfers into an active state. The adaptor ASC is then phosphorylated by the inflammatory kinases Syk and Jnk, leading to the activation of pro-caspase 1. Activated pro-caspase 1 leads to the activation of IL-1beta and IL-18, both of which cause downstream inflammation after being detected by other cells. This is a key major process in the general innate immune response pathway
